Organism: Homo sapiens
Assembly: Heterooctamer

Components:
double-stranded DNA (CHEBI:4705), 1 copy
H2BC12 (Histone H2B type 1-K, UniProt O60814), 2 copies
H2AC4 (Histone H2A type 1-B/E, UniProt P04908), 2 copies
H4C1 (Histone H4, UniProt P62805), 2 copies
H3C1 (Histone H3.1, UniProt P68431), 2 copies

Evidence: physical interaction evidence used in manual assertion (ECO:0000353); wwpdb:2CV5
References: PMID 15951514, PMID 21812398, PMID 28104852

Complex: Nucleosome complex, H2BC12 variant
Complex Portal accession: CPX-2558
Also called: Nucleosome core particle

Nucleosome core particle (NCP), fundamental structural unit of chromatin. Nucleosomes wrap and compact DNA into chromatin, limiting DNA accessibility to the cellular machineries which require DNA as a template. Histones thereby play a central role in transcription regulation, DNA repair, DNA replication and chromosomal stability.

Properties: Octameric core of histone proteins around which nearly two turns of 147 bp DNA are wrapped to form the NCP. The octamer is composed of two copies of each of four histone types, H2A, H2B, H3 and H4, which contain a simple three-helix motif enabling them to form histone-fold dimers H2A-H2B and H3-H4. These dimers in turn combine in a dyad symmetric helical arrangement as the (H2A-H2B:H3-H4)2 octamer. The association of this (H3-H4)2 tetramer with DNA is the first step in nucleosome assembly. Each H2A-H2B heterodimer binds to the (H3-H4)2 tetramer via another, homologous, four-helix bundle (alpha2 and alpha3 from both H2B and H4), joining the H2B and H4 histone folds.

Gene Ontology: DNA binding (GO:0003677); chromatin organization (GO:0006325); nucleosome (GO:0000786)